MNXR122565: reaction in the MetaNetX namespace

Reaction: a reduced two electron carrier (MNXM36) + (5R)-carbapen-2-em-3-carboxylate (MNXM731335) = Acceptor (MNXM8975) + (3S,5R)-carbapenam (MNXM9422)
Not balanced or not checked.

The same reaction in each source database:
- MetaCyc RXN-8952: (3S,5R)-carbapenam + an oxidized electron carrier => (5R)-carbapen-2-em-3-carboxylate + a reduced two electron carrier
- ModelSEED rxn47354: Acceptor + (3S,5R)-carbapenam = 1-Carbapen-2-em-3-carboxylic acid + Donor-H2
